UNC5CL (Homo sapiens): relations recorded in Comparative Toxicogenomics Database
Gene-to-gene relations here were derived automatically, often by joining two papers through a shared chemical. They need not mean that one gene acts on the other.

UNC5CL has its expression controlled by PPARA [PMID 19710929].
UNC5CL is affected by 17beta-estradiol [PMID 20106945]; 2,3,7,8-tetrachlorodibenzodioxine [PMID 20106945, 33387578]; S-(1,2-dichlorovinyl)-L-cysteine [PMID 35811015]; aflatoxin B1 [PMID 22100608, 30157460]; aristolochic acid A [PMID 33212167]; benzo[a]pyrene [PMID 20106945, 27901495]; birabresib [PMID 35486664]; bisphenol A [PMID 31601247]; butanal [PMID 26079696]; cisplatin [PMID 27392435]; cyclosporin A [PMID 20106945, 25562108, 27989131]; dioxygen [PMID 26516004]; doxorubicin [PMID 29803840]; fulvestrant [PMID 31601247]; hydrogen peroxide [PMID 20044591]; paracetamol [PMID 21420995, 22230336, 33387578]; pirinixic acid [PMID 19710929]; quercetin [PMID 21632981]; silicon dioxide [PMID 25895662]; sodium arsenite [PMID 29301061, 37682722]; sunitinib [PMID 31533062]; tris(2-butoxyethyl) phosphate [PMID 29024780]; urethane [PMID 28818685]; valproic acid [PMID 29154799].